Arhgap18 (MGI:MGI:1921160 )
Organism: Mus musculus
Type: Gene Ontology causal activity model
Gene products: Arhgap18

Activities:
1. GTPase activator activity, enabled by Arhgap18 [PMID 25211221]